Relations of Homo sapiens PPM1F in HumanCyc, through Pathway Commons
The pairs below are inferred automatically from reactions and complexes. Any citations are for those, not for the pair itself.

PPM1F catalyses a step that precedes the step catalysed by GALNT1 [PMID 7592619, 8690719]; GALNT10; GALNT11; GALNT12; GALNT13; GALNT14; GALNT15; GALNT16; GALNT17; GALNT18; GALNT2; GALNT3; GALNT4; GALNT5; GALNT6; GALNT7; GALNT8; GALNT9; GALNTL6; OGT [PMID 2137449]; SELENOO [PMID 30270044].